Enzyme: MAP3K13
Organism: Homo sapiens
Modification: phosphorylation
Protein name: Mitogen-activated protein kinase kinase kinase 13

Substrates and sites (the sources may list a subunit or partner of the modifying enzyme):
- RB1: Thr356 [PhosphoSite]; Thr373 [PhosphoSite]; Ser608 [PhosphoSite]; Ser612 [PhosphoSite]; Ser780 [PhosphoSite]; Ser788 [PhosphoSite]; Ser795 [PhosphoSite]; Ser807 [PhosphoSite]; Ser811 [PhosphoSite]; Thr821 [PhosphoSite]; Thr826 [PhosphoSite]
- RBL2: Ser672 [PhosphoSite]
- SAMHD1: Ser278 [PhosphoSite]; Thr592 [PhosphoSite]
- TRIM25: Ser12 [PhosphoSite, REACH, SIGNOR, Sparser; PMID 31186535]